# SP
Organism: Drosophila melanogaster
Protein name: Sex peptide

Receptors in cell-cell communication lists:
1. SPR (Sex peptide receptor): listed by FlyPhoneDB, FlyPhoneDB2; other; high rank; annotation